Complex: PARP2-SMAD4 complex
Species: Homo sapiens
Database: CORUM
Description: TGFbeta induces formation of endogenous complexes between Smads and PARP-1/2 in HaCaT cells. Smads interact with and activate auto-ADP-ribosylation of both PARP-1 and PARP-2. PARP-2, similar to PARP-1, negatively regulates specific TGFbeta target genes (fibronectin, Smad7) and Smad transcriptional responses.
Functions: nucleus; regulation of DNA-templated transcription; regulation of gene expression; regulation of cell population proliferation; protein poly-ADP-ribosylation; response to transforming growth factor beta
Cell line: HaCaT cells
Purification: coimmunoprecipitation; proximity ligation assay
Reference: PMID 25133494

Subunits (2):
- PARP2 (poly(ADP-ribose) polymerase 2): Poly [ADP-ribose] polymerase 2
- SMAD4 (SMAD family member 4): Mothers against decapentaplegic homolog 4
